Kinetic measurements of one enzymatic reaction
Homo sapiens: beta-glucosidase (EC 3.2.1.21), GBA3 (Q9H227). Source: Functional expression of human liver cytosolic b-glucosidase in Pichia pastoris (PMID 11784319).
  forward direction; tissue liver; rate law Michaelis-Menten; recombinant; pH 6.5, 37 °C; kcat 0.3 ± 0.01 s^-1, concentration(Quercetin-3,4'-diglucoside) 0.0005 M, specific enz. activity 3.5e-06 mol s^-1 g^-1, kcat/Km(Quercetin-3,4'-diglucoside) 1100 M^-1 s^-1, Km(Quercetin-3,4'-diglucoside) 0.274 ± 0.021 M

Reaction: H2O + Quercetin-3,4'-diglucoside <-> beta-D-Glucose + Quercetin (SABIO-RK)